UBR1: innate immunity interactions
Curated in InnateDB. Organism: Homo sapiens.

Complex of 18 interactors (physical association). anti tag coimmunoprecipitation, epithelial cell, embryonic kidney cell line, PMID 21903422